Vigabatrin
organism not stated, Comparative Toxicogenomics Database, MeSH D020888

Vigabatrin results in decreased activity of protein:
- ABAT (PMID 11267634)
